MNXR155869: C121d6PHA demand

Reaction: C121d5 Medium chain length Polyhydroxyalkanoate (MNXM1092039) [side 1] = C121d5 Medium chain length Polyhydroxyalkanoate (MNXM1092039) [side 2]
Mass and charge balanced. Transport between compartments.
Compounds:
- C121d5 Medium chain length Polyhydroxyalkanoate (MNXM1092039; biggM:C121d6PHA)

The same reaction in each source database:
- BiGG DM_C121d6PHA_c (C121d6PHA demand): C121d5 Medium chain length Polyhydroxyalkanoate [model boundary] = C121d5 Medium chain length Polyhydroxyalkanoate [cytosol]
